Complex: AIPL1-PDE5A complex
Species: Homo sapiens
Database: CORUM
Description: PDE5A is essential in overcoming NO-induced platelet inhibition and the lack of this enzyme culminates in smaller thrombi and prolonged bleeding in vivo. However, the regulation of cGMP in platelets is complex, with a negative feedback loop resulting in rapidly reversed cGMP levels, and shear stress-dependent modulation (PMID: 36535656). PDE5A was found to interact with Aryl-hydrocarbon-interacting protein-like 1 (AIPL1) (PMID: 33961781). Aipl1 is expressed very early during retinal development in both rods and cones. In adult primates, robust expression of Aipl1 is found in rods but not in cones. Mouse models revealed the importance of AIPL1 in stability and function of heteromeric PDE6, an enzyme needed for visual response (PMID: 24664679).
Functions: aryl hydrocarbon receptor binding; 3',5'-cyclic-GMP phosphodiesterase activity
Disease: Mutations in the gene coding for AIPL1 cause Leber congenital amaurosis (LCA), a severe form of childhood blindness. The severity in disease is reflected in the complete loss of vision and rapid photoreceptor degeneration in the retinas of mice deficient in AIPL1 (PMID: 19758987).
Drugs: Phosphodiesterase type 5 (PDE5) inhibitors are the first line drugs for treatment of erectile dysfunction. Sildenafil (Viagra(R)), tadalafil (Cialis(R)), and vardenafil (Levitra(R)) are from the same class of drugs that inhibit PDE5. Transient visual symptoms such as change in color perception and increased light sensitivity are well-known adverse effects of these drugs and occur in 3-11% of sildenafil users (PMID: 21771280). In PDE5 holoenzyme, allosteric cGMP binding increases the catalytic site binding affinity for the inhibitors sildenafil, tadalafil, and vardenafil (PMID: 15677448). Dipyridamole is a non-selective phosphodiesterase (PDE) inhibitor and protects from alpha-Syn-induced toxicity. Neuroprotective efficacy of dipyridamole in human patients appears unlikely, since it does not penetrate the blood-brain barrier. It has little effects on cAMP but mainly elevates cGMP levels (PMID: 28904388). Pentoxifylline (PTX) is nonspecific PDE inhibitor, e.g. known to stimulate sperm motility in vitro and has been used to treat sperm prior to insemination (PMID: 29256125).
Cell line: HEK293 cells, HCT116 cells
Purification: far western blotting; mass spectrometry studies of complexes; flag tag
Reference: PMID 33961781

Subunits (2):
- AIPL1 (AIP like 1 HSP90 co-chaperone): Aryl-hydrocarbon-interacting protein-like 1
- PDE5A (phosphodiesterase 5A): cGMP-specific 3',5'-cyclic phosphodiesterase
